Ritonavir
Gallus gallus, Comparative Toxicogenomics Database, MeSH D019438

Ritonavir results in decreased activity of protein:
- CYP3A4 (PMID 35508807)

Effects on cell and tissue processes:
- Ritonavir inhibits the reaction [cyclopiazonic acid results in increased neutrophic extracellular trap formation], in Granulocytes (PMID 35508807)
